EC 2.4.1.268: glucosylglycerate synthase (BRENDA)
Synonyms: Ggs
MetaCyc pathways: glucosylglycerate biosynthesis II; mannosylglucosylglycerate biosynthesis II

Protein:
- Persephonella marina [Fernandes 2007]
- ggs (A9BEU2); Petrotoga mobilis [Fernandes 2010]

Natural substrates and products:
- ADP-glucose + D-glycerate -> 2-O-(alpha-D-glucopyranosyl)-D-glycerate + ADP (the enzyme is involved in the nonphosphorylating pathway for synthesis of the solute mannosylglucosylglycerate. In Petrotoga mobilis two alternative pathways for the synthesis of the solute mannosylglucosylglycerate are proposed. The first one is a phosphorylating pathway (with a phosphorylated intermediate) from 3-phosphoglycerate and UDP-glucose to the final solute. The second nonphosphorylating pathway (no phosphorylated intermediates) could represent an alternative route for the synthesis of mannosylglucosylglycerate in Petrotoga mobilis that could lead to the direct conversion of glucosylglycerate and GDP-mannose to mannosylglucosylglycerate. Pathway multiplicity likely reflects a crucial role for mannosylglucosylglycerate in the physiology of Petrotoga mobilis during stress adaptation); Petrotoga mobilis [Fernandes 2010]
- ADP-glucose + glycerate -> 2-O-(alpha-D-glucopyranosyl)-D-glycerate + ADP (in Persephonella marina two pathways for synthesis of glucosylglycerate are present: 1. the single-step pathway in with glucosylglycerate synthase (Ggs) catalyzes the synthesis of 2-(alpha-D-glucosyl)-D-glycerate in one-step from ADP-glucose and D-glycerate, and 2. the two-step pathway in which glucosyl-3-phosphoglycerate synthase (GpgS) catalyzes the conversion of NDP-glucose and D-3-phosphoglycerate into glucosyl-3-phosphoglycerate, which is then converted to 2-(alpha-D-glucopyranosyl)-D-glycerate by glucosyl-3-phosphoglycerate phosphatase (GpgP)); Persephonella marina [Fernandes 2007]

Substrates and products:
- activity is not observed with: ADP-glucose, UDP-galactose, GDP-fucose, GDP-mannose or ADP-ribose. D-Glycerate is the only glucosylacceptor. No activity with mannose-6-phosphate, glucose-1-phosphate, glucose-6-phosphate, trehalose-6-phosphate, and fructose-6-phosphate or with the three-carbon compounds D-3-phosphoglycerate, D-2-phosphoglycerate, D-glycerate, L-glycerate, glycerol, and glycerol-3-phosphate; Persephonella marina [Fernandes 2007]
- ADP-glucose + D-glycerate -> 2-O-(alpha-D-glucopyranosyl)-D-glycerate + ADP (ADP-glucose is the preferred substrate (0.2843 mol/min*mg), it can be partially replaced by UDP-glucose or GDP-glucose in decreasing order of efficiency (0.047 and 0.0274 mol/min*mg, respectively)); Persephonella marina [Fernandes 2007]
- ADP-glucose + D-glycerate -> 2-O-(alpha-D-glucopyranosyl)-D-glycerate + ADP (formation of 2-O-(alpha-D-glucosyl)-D-glycerate is strongly favored. ADP-glucose is the preferred substrate for the recombinant glucosylglycerate synthase, which can be partially replaced by UDP-glucose with a very low efficiency. D-Glycerate is the only acceptor); Petrotoga mobilis [Fernandes 2010]
- GDP-alpha-D-glucose + D-glycerate -> 2-O-(alpha-D-glucopyranosyl)-D-glycerate + GDP; Persephonella marina [Fernandes 2007]
- UDP-glucose + D-glycerate -> 2-O-(alpha-D-glucopyranosyl)-D-glycerate + UDP; Persephonella marina [Fernandes 2007]

Metals and ions:
- NaCl and KCl have no effect on Ggs activity; Petrotoga mobilis [Fernandes 2010]
- no stimulation by Ba2+, Co2+, Fe3+, Li+, Mn2+, Sr2+ or Zn2+; Persephonella marina [Fernandes 2007]
- Ca2+ (20 mM, strongly stimulates glucosylglycerate synthase activity); Persephonella marina [Fernandes 2007]
- Mg2+ (20 mM, strongly stimulates glucosylglycerate synthase activity); Persephonella marina [Fernandes 2007]
- Mn2+ (20 mM, stimulation. No stimulation by Mg2+, Ni2+, Co2+); Petrotoga mobilis [Fernandes 2010]

Inhibitors (-):
- EDTA; Persephonella marina [Fernandes 2007]
- EDTA (1 mM, complete inhibition); Petrotoga mobilis [Fernandes 2010]
- Zn2+ (strong inhibition); Petrotoga mobilis [Fernandes 2010]

KM:
- 0.9 mM for D-glycerate (pH 6.7, 60°C, native enzyme); Petrotoga mobilis [Fernandes 2010]
- 1.5 mM for ADP-glucose (pH 6.5, 70°C); Persephonella marina [Fernandes 2007]
- 1.9 mM for D-glycerate (pH 6.7, 70°C, native enzyme); Petrotoga mobilis [Fernandes 2010]
- 2 mM for ADP-glucose (pH 6.7, 70°C, native enzyme); Petrotoga mobilis [Fernandes 2010]
- 2.2 mM for D-glycerate (pH 6.5, 70°C); Persephonella marina [Fernandes 2007]
- 2.9 mM for ADP-glucose (pH 6.7, 60°C, native enzyme); Petrotoga mobilis [Fernandes 2010]
- 3.4 mM for D-glycerate (pH 6.7, 60°C, recombinant enzyme); Petrotoga mobilis [Fernandes 2010]
- 6.8 mM for UDP-glucose (pH 6.5, 70°C); Persephonella marina [Fernandes 2007]
- 7.1 mM for GDP-glucose (pH 6.5, 70°C); Persephonella marina [Fernandes 2007]
- 9.3 mM for ADP-glucose (pH 6.7, 60°C, recombinant enzyme); Petrotoga mobilis [Fernandes 2010]

Specific activity:
- 27.4 µmol/min/mg (pH 6.5, 70°C, substrate: GDP-glucose); Persephonella marina [Fernandes 2007]
- 284.3 µmol/min/mg (pH 6.5, 70°C, substrate: ADP-glucose); Persephonella marina [Fernandes 2007]
- 47 µmol/min/mg (pH 6.5, 70°C, substrate: UDP-glucose); Persephonella marina [Fernandes 2007]

Subunits:
- tetramer (4 * 43700, calculated from sequence); Petrotoga mobilis [Fernandes 2010]
- tetramer (4 * 48000, SDS-PAGE); Persephonella marina [Fernandes 2007]
- tetramer (4 * 48400, calculated from sequence); Persephonella marina [Fernandes 2007]

Molecular weight:
- 170000 Da (gel filtration); Petrotoga mobilis [Fernandes 2010]
- 210000 Da (gel filtration); Persephonella marina [Fernandes 2007]
- 43700 Da (4 * 43700, calculated from sequence); Petrotoga mobilis [Fernandes 2010]
- 48000 Da (4 * 48000, SDS-PAGE); Persephonella marina [Fernandes 2007]
- 48400 Da (4 * 48400, calculated from sequence); Persephonella marina [Fernandes 2007]

pH optimum:
- 6.5; Persephonella marina [Fernandes 2007]
- 7 (at 60°C); Petrotoga mobilis [Fernandes 2010]

pH range:
- 4.5-9 (pH 4.5: about 50% of maximal activity, pH 9.0: about 35% of maximal activity); Persephonella marina [Fernandes 2007]

Temperature optimum:
- 70-75 °C; Petrotoga mobilis [Fernandes 2010]
- 80-85 °C; Persephonella marina [Fernandes 2007]

Temperature range:
- 70-95 °C (70°C: about 65% of maximal activity, 95°C: about 85% of maximal activity); Persephonella marina [Fernandes 2007]

Thermal stability:
- 100 °C (half-life: 8 min); Persephonella marina [Fernandes 2007]
- 60 °C (half-life: 3.1 h, recombinant enzyme); Petrotoga mobilis [Fernandes 2010]
- 70 °C (1 week, no loss of activity); Persephonella marina [Fernandes 2007]
- 85 °C (half-life: 74 h); Persephonella marina [Fernandes 2007]

Cloning:
- expression in Escherichia coli; Persephonella marina, Petrotoga mobilis [Fernandes 2007, Fernandes 2010]

Names used:
- Ggs; Persephonella marina, Petrotoga mobilis [Fernandes 2007, Fernandes 2010]

References:
[Fernandes 2007] Fernandes, C.; Empadinhas, N.; da Costa, M.S. Single-step pathway for synthesis of glucosylglycerate in Persephonella marina (2007), J. Bacteriol., 189, 4014-4019.
[Fernandes 2010] Fernandes, C.; Mendes, V.; Costa, J.; Empadinhas, N.; Jorge, C.; Lamosa, P.; Santos, H.; da Costa, M.S. Two alternative pathways for the synthesis of the rare compatible solute mannosylglucosylglycerate in Petrotoga mobilis (2010), J. Bacteriol., 192, 1624-1633.